Pathway figure: Phosphoglycerate Dehydrogenase: Potential Therapeutic Target and Putative Metabolic Oncogene
Paper: Phosphoglycerate Dehydrogenase: Potential Therapeutic Target and Putative Metabolic Oncogene. Cheryl K. Zogg. J Oncol. 2014;2014:524101. PMC4276281, F1

Caption: Schematic of glycolysis in a mammalian cell showing a branch point wherein glycolytic intermediate 3-phosphoglycerate can be channeled into a serine biosynthetic pathway via the activity of putative metabolic oncogene phosphoglycerate dehydrogenase (red), adapted from Hamanaka and Chandel [].
